Quinidine
Macaca fascicularis, Comparative Toxicogenomics Database, MeSH D011802

Interactions in context:
- [Quinidine results in decreased activity of CYP2D6 protein] which results in decreased oxidation of Propranolol (PMID 19853591)
